Reaction: (6R)-5,10-methylene-5,6,7,8-tetrahydrofolate + H(+) + NADPH = (6S)-5-methyl-5,6,7,8-tetrahydrofolate + NADP(+)
Mass and charge balanced.
Compounds:
- (6R)-5,10-methylene-5,6,7,8-tetrahydrofolate (MNXM1102150; chebi:15636), C20H21N7O6, charge -2, SMILES NC1=NC2=C(C(=O)N1)N1CN(C3=CC=C(C(=O)N[C@@H](CCC(=O)[O-])C(=O)[O-])C=C3)C[C@H]1CN2
- H(+) (MNXM1; mnx:PROTON), H, charge 1, SMILES [H+]
- NADPH (MNXM738702; chebi:57783), C21H26N7O17P3, charge -4, SMILES NC(=O)C1=CN([C@@H]2O[C@H](COP(=O)([O-])OP(=O)([O-])OC[C@H]3O[C@@H](N4C=NC5=C4N=CN=C5N)[C@H](OP(=O)([O-])[O-])[C@@H]3O)[C@@H](O)[C@H]2O)C=CC1
- (6S)-5-methyl-5,6,7,8-tetrahydrofolate (MNXM1363963; chebi:18608), C20H23N7O6, charge -2, SMILES CN1C2=C(N=C(N)NC2=O)NC[C@@H]1CNC1=CC=C(C(=O)N[C@@H](CCC(=O)[O-])C(=O)[O-])C=C1
- NADP(+) (MNXM5; chebi:58349), C21H25N7O17P3, charge -3, SMILES NC(=O)C1=CC=C[N+]([C@@H]2O[C@H](COP(=O)([O-])OP(=O)([O-])OC[C@H]3O[C@@H](N4C=NC5=C4N=CN=C5N)[C@H](OP(=O)([O-])[O-])[C@@H]3O)[C@@H](O)[C@H]2O)=C1

The same reaction in each source database:
- BiGG: Nicotinamide adenine dinucleotide phosphate + 5-Methyltetrahydrofolate = H+ + 5,10-Methylenetetrahydrofolate + Nicotinamide adenine dinucleotide phosphate - reduced
- BiGG: 5-Methyltetrahydrofolate + Nicotinamide adenine dinucleotide phosphate = 2 H+ + 5,10-Methylenetetrahydrofolate + Nicotinamide adenine dinucleotide phosphate - reduced
- BiGG: 5-Methyltetrahydrofolate + Nicotinamide adenine dinucleotide phosphate = H+ + 5,10-Methylenetetrahydrofolate + Nicotinamide adenine dinucleotide phosphate - reduced
- KEGG: 5-Methyltetrahydrofolate + NADP+ <=> 5,10-Methylenetetrahydrofolate + NADPH + H+
- Rhea: (6S)-5-methyl-5,6,7,8-tetrahydrofolate + NADP(+) = (6R)-5,10-methylene-5,6,7,8-tetrahydrofolate + NADPH + H(+)
- SABIO-RK: NADP+ + 5-Methyltetrahydrofolate = H+ + NADPH + 5,10-Methylenetetrahydrofolate
- ModelSEED: NADP + 5-Methyltetrahydrofolate = NADPH + H+ + 5-10-Methylenetetrahydrofolate
- ModelSEED: NADPH + H+ + 5-10-Methylenetetrahydrofolate = NADP + 5-Methyltetrahydrofolate

Names: 5-methyltetrahydrofolate:NADP+ oxidoreductase; 5 10 methylenetetrahydrofolatereductase NADPH; 5, 10 methylenetetrahydrofolate reductase NADPH; 5,10-methylenetetrahydrofolate reductase (FADH)-(NADP); 5,10-methylenetetrahydrofolate reductase (NADP); 5,10-methylenetetrahydrofolatereductase (NADPH); MTHFR; Methylenetetrahydrofolate reductase (NADPH); Methylenetetrahydrofolate reductase 1; R01224; MET12; rxn21_p; methylenetetrahydrofolate reductase [NAD(P)H]; methylenetetrahydrofolate reductase (NADPH)
EC numbers: 1.5.1.20 (methylenetetrahydrofolate reductase [NAD(P)H]); 1.5.1.53 (methylenetetrahydrofolate reductase (NADPH))
Source identifiers: BiGG MTHFO_nadp, BiGG MTHFR3, BiGG MTHFR3_1, KEGG R01224, Rhea 19817, SABIO-RK 1453, ModelSEED rxn00910, ModelSEED rxn30157, ModelSEED rxn31870
MetaNetX MNXR145718
